# N-succinylornithine carbamoyltransferase
EC 2.1.3.11
Class: Transferases > Transferring one-carbon groups > Carboxy- and carbamoyltransferases
Systematic name: carbamoyl phosphate:N2-succinyl-L-ornithine carbamoyltransferase
Also called: succinylornithine transcarbamylase; N-succinyl-L-ornithine transcarbamylase; SOTCase

Reaction
  carbamoyl phosphate + N2-succinyl-L-ornithine = phosphate + N-succinyl-L-citrulline

Reactions in KEGG
  Carbamoyl phosphate + N2-Succinyl-L-ornithine <=> Orthophosphate + N-Succinyl-L-citrulline (R08937)

Substrates
  carbamoyl phosphate; N2-succinyl-L-ornithine

Products
  phosphate; N-succinyl-L-citrulline

Comment
  This enzyme is specific for N-succinyl-L-ornithine and cannot use either L-ornithine (see EC 2.1.3.3, ornithine carbamoyltransferase) or N-acetyl-L-ornithine (see EC 2.1.3.9, N-acetylornithine carbamoyltransferase) as substrate. However, a single amino-acid substitution (Pro90 -> Glu90) is sufficient to switch the enzyme to one that uses N-acetyl-L-ornithine as substrate. It is essential for de novo arginine biosynthesis in the obligate anaerobe Bacteroides fragilis, suggesting that this organism uses an alternative pathway for synthesizing arginine.

Orthologs
  N-succinyl-L-ornithine transcarbamylase (argF, K13043)

History
  EC 2.1.3.11 created 2008

References
  Shi D et al. Structure and catalytic mechanism of a novel N-succinyl-L-ornithine transcarbamylase in arginine biosynthesis of Bacteroides fragilis. J Biol Chem 281:20623-31 (2006) PMID:16704984
  Shi D et al. A single mutation in the active site swaps the substrate specificity of N-acetyl-L-ornithine transcarbamylase and N-succinyl-L-ornithine transcarbamylase. Protein Sci 16:1689-99 (2007) PMID:17600144
